adnpb (ZFIN:ZDB-GENE-030131-6385)
GO-CAM causal activity model. Organism: Danio rerio.

Annotated activities:
- adnpb acts causally upstream of or within erythrocyte maturation [PMID 23071114]